Organisms with evidence: Populus trichocarpa, Zea mays, Arabidopsis thaliana, Oryza sativa, Phaseolus coccineus, Pisum sativum, Spinacia oleracea
Source: PlantCyc 17.0

Reactions in order (part 2 of 2):
6. gibberellin A29 + 2-oxoglutarate + dioxygen => H+ + gibberellin A29-catabolite + succinate + CO2 + H2O (EC 1.14.20)
   enzyme: gibberellin 2-oxidase [Oryza sativa], encoded by GA2ox3; evidence: PMID 12736788, 11244129. Note: The Oryza sativa GA2ox3 gene was expressed in E.coli and shown to encode for a gibberellin (GA) 2-oxidase. Cell lysates of E.coli expressing GA2ox3 could catalyze the 2-oxidation of a variety of GAs, including GA20 and GA1 to GA29 and GA8, respectively; GA29 was further metabolized to GA29-catabolite (whereas GA8-catabolite was not observed). Moreover, transgenic rice plants ectopically expressing GA2ox3 were shown to have elevated levels of GA8 and GA29 (corresponding to an inactivation of GA1 and GA20). The expression of this gene is regulated by biologically active GA in a feed-forward manner. Study of the amino acid structure of the protein suggests that it contains a Fe2+-binding site.
   enzyme: gibberellin 2-oxidase [Pisum sativum], encoded by GA2ox1; evidence: PMID 16181493, 10417727. Note: The Pisum sativum GA2ox1 gene was expressed in E.coli and shown to encode for a gibberellin (GA) 2-oxidase (PsGA2OX1). Cell lysates of E.coli expressing GA2ox1 could catalyze the 2β-hydroxylation of GA20 and GA1 to GA29 and GA8, respectively. An earlier study also showed that this enzyme further catalyzes the conversion of GA29 and GA8 to GA29-catabolite and GA8-catabolite. Both products are poorly metabolized to the extend that GA8-catabolite was, at most, a minor product. The enzyme was purified and shown to have a Km and Vmax values of 0.024 μM and 4.4 pkat.mg^-1 (GA20).
7. gibberellin A1 + 2-oxoglutarate + dioxygen => gibberellin A8 + succinate + CO2 (EC 1.14.11.13)
   enzyme: gibberellin 2-oxidase [Phaseolus coccineus], encoded by GA2ox1; evidence: PMID 10200325. Note: The Phaseolus coccineus GA2ox1 gene was expressed in E.coli and shown to encode for a gibberellin (GA) 2-oxidase (PcGA2OX1). Cell lysates of E.coli expressing GA2ox1 could catalyze the 2-oxidation of a variety of GAs, including GA1 and GA20; they were converted to GA8 and GA29, respectively. GA4 and GA9 were also hydroxylated to their 2β-form, respectively GA34 and GA51, which were in turn further metabolized to produce GA34-catabolite (low yield) and GA51-catabolite. GA9 and GA4 are the preferred substrates for this enzyme. GA20 is 2β-hydroxylated more efficiently than GA4 but no GA29-catabolite is detected after incubations with GA20. Overall this enzyme appears to show a preference for GAs with a C19 skeleton. This is confirmed by the observation that PcGA2OX1 will metabolize GA15 in its close lactone form but not in its open lactone form.
   enzyme: gibberellin 1 2-oxidase [Arabidopsis thaliana], encoded by GA2ox1 (AT1G78440); evidence: PMID 10200325. Note: The Arabidopsis thaliana GA2ox1 gene was expressed in E.coli and shown to encode for a gibberellin (GA) 2-oxidase (AtGA2OX1). Cell lysates of E.coli expressing GA2ox1 could catalyze the 2-oxidation of a variety of GAs, including GA1, GA4, GA9 and GA20; they were converted to GA8, GA34, GA51 and GA29, respectively. GA9 is the preferred substrate for this enzyme. GA20 is 2β-hydroxylated more efficiently than GA4 (which turns out to be a relatively poor substrate for this enzyme) but no GA29-catabolite is detected after incubations with GA20. Overall this enzyme appears to show a preference for GAs with a C19 skeleton.
   enzyme: gibberellin 1 2-oxidase [Arabidopsis thaliana], encoded by GA2ox2 (AT1G30040); evidence: PMID 10200325. Note: The Arabidopsis thaliana GA2ox2 gene was expressed in E.coli and shown to encode for a gibberellin (GA) 2-oxidase (AtGA2OX2). Cell lysates of E.coli expressing GA2ox2 could catalyze the 2-oxidation of a variety of GAs, including GA1 and GA20; they were converted to GA8 and GA29, respectively. GA4 and GA9 were also hydroxylated to their 2β-form, respectively GA34 and GA51, which were in turn further metabolized to produce GA34-catabolite (low yield) and GA51-catabolite. GA9 is the preferred substrate for this enzyme. GA20 is 2β-hydroxylated more efficiently than GA4 (which turns out to be a relatively poor substrate) but no GA29-catabolite is detected after incubations with GA20. Overall this enzyme appears to show a preference for GAs with a C19 skeleton. This is confirmed by the observation that AtGA2OX2 will metabolize the open lactone form of GA15 less efficiently than GA15 in its close lactone form.
   enzyme: gibberellin 1 2-oxidase [Arabidopsis thaliana], encoded by GA2ox4 (AT1G47990); evidence: PMID 16139211. Note: GA2ox4 is a gibberellin 2-oxidase that catalyzes the hydroxylation of C19 gibberellins.
   enzyme: gibberellin 2-oxidase [Pisum sativum], encoded by GA2ox2; evidence: PMID 10417727. Note: The Pisum sativum GA2ox2 gene was expressed in E.coli and shown to encode for a gibberellin (GA) 2-oxidase (PsGA2OX2). Cell lysates of E.coli expressing GA2ox2 could catalyze the 2β-hydroxylation of GA1 to GA8. GA20 was only a poor substrate to PsGA2OX2.
   enzyme: gibberellin 1 2-beta-dioxygenase [Arabidopsis thaliana], encoded by GA2ox6 (AT1G02400); evidence: PMID 18805991. Note: GA2ox6 is a 2-oxidase that targets C-19 gibberellins. It does not act on C-20 gibberellins such as GA53 in vitro.
   enzyme: gibberellin 2-oxidase [Oryza sativa], encoded by GA2ox3; evidence: PMID 12736788, 11244129. Note: The Oryza sativa GA2ox3 gene was expressed in E.coli and shown to encode for a gibberellin (GA) 2-oxidase. Cell lysates of E.coli expressing GA2ox3 could catalyze the 2-oxidation of a variety of GAs, including GA20 and GA1 to GA29 and GA8, respectively; GA29 was further metabolized to GA29-catabolite (whereas GA8-catabolite was not observed). Moreover, transgenic rice plants ectopically expressing GA2ox3 were shown to have elevated levels of GA8 and GA29 (corresponding to an inactivation of GA1 and GA20). The expression of this gene is regulated by biologically active GA in a feed-forward manner. Study of the amino acid structure of the protein suggests that it contains a Fe2+-binding site.
   enzyme: gibberellin 2-oxidase [Oryza sativa], encoded by GA2ox1; evidence: PMID 11244129. Note: The Oryza sativa GA2ox1 gene was expressed in E.coli and shown to encode for a gibberellin (GA) 2-oxidase (OsGA2ox1). Cell lysates of E.coli expressing GA2ox1 could catalyze the 2-oxidation of a variety of GAs, including GA44, GA20, GA1, GA9 and GA4; they were converted to GA98, GA29, GA8, GA51 and GA34, respectively. Moreover, transgenic rice plants ectopically expressing GA2ox1 were shown to have elevated levels of GA8 and GA29.
   enzyme: gibberellin 1 2-oxidase [Arabidopsis thaliana], encoded by GA2ox3 (AT2G34555); evidence: PMID 10200325. Note: The Arabidopsis thaliana GA2ox3 gene was expressed in E.coli and shown to encode for a gibberellin (GA) 2-oxidase (AtGA2OX3). Cell lysates of E.coli expressing GA2ox3 could catalyze the 2-oxidation of a variety of GAs, including GA1 and GA20; they were converted to GA8 and GA29, respectively. GA4 and GA9 were also hydroxylated to their 2β-form, respectively GA34 and GA51. Whereas GA34 was further metabolized to produce GA34-catabolite (low yield), GA51 was not further oxidized. Interestingly, traces of GA8-catabolite, the product of oxidization of GA8 were also detected. GA9 and GA4 are the preferred substrates for this enzyme. GA20 is 2β-hydroxylated more efficiently than GA4 but no GA29-catabolite is detected after incubations with GA20. Overall this enzyme appears to show a preference for GAs with a C19 skeleton.
   enzyme: gibberellin 2-oxidase [Pisum sativum], encoded by GA2ox1; evidence: PMID 16181493, 10417727. Note: The Pisum sativum GA2ox1 gene was expressed in E.coli and shown to encode for a gibberellin (GA) 2-oxidase (PsGA2OX1). Cell lysates of E.coli expressing GA2ox1 could catalyze the 2β-hydroxylation of GA20 and GA1 to GA29 and GA8, respectively. An earlier study also showed that this enzyme further catalyzes the conversion of GA29 and GA8 to GA29-catabolite and GA8-catabolite. Both products are poorly metabolized to the extend that GA8-catabolite was, at most, a minor product. The enzyme was purified and shown to have a Km and Vmax values of 0.024 μM and 4.4 pkat.mg^-1 (GA20).
   enzyme: gibberellin 2-oxidase [Spinacia oleracea], encoded by GA2ox2; evidence: PMID 12481092. Note: The Spinacia oleracea GA2ox2 gene was expressed in E.coli and shown to encode for a gibberellin (GA) 2-oxidase (SoGA2OX2). Cell lysates of E.coli expressing GA2ox2 could catalyze the 2β-hydroxylation of C19 GAs such as GA1, GA9 and GA20. Those three GAs were shown to be hydroxylated respectively into GA4, GA51, and GA29.
   enzyme: gibberellin 2-oxidase [Spinacia oleracea], encoded by GA2ox1; evidence: PMID 12481092. Note: The Spinacia oleracea GA2ox1 gene was expressed in E.coli and shown to encode for a gibberellin (GA) 2-oxidase (SoGA2OX1). Cell lysates of E.coli expressing GA2ox1 could catalyze the 2β-hydroxylation of C19 GAs such as GA1, GA9 and GA20, but also that of C20 GA53. Those four GAs were shown to be hydroxylated respectively into GA8, GA51, GA29 and GA97. Additionally, GA29 was further metabolized to form a product tentatively identified as GA29-catabolite.
8. gibberellin A8 + 2-oxoglutarate + dioxygen => H+ + gibberellin A8-catabolite + succinate + CO2 + H2O (EC 1.14.20)
   enzyme: gibberellin 8 2-oxidase [Arabidopsis thaliana], encoded by GA2ox3 (AT2G34555); evidence: PMID 10200325. Note: The Arabidopsis thaliana GA2ox3 gene was expressed in E.coli and shown to encode for a gibberellin (GA) 2-oxidase (AtGA2OX3). Cell lysates of E.coli expressing GA2ox3 could catalyze the 2-oxidation of a variety of GAs, including GA1 and GA20; they were converted to GA8 and GA29, respectively. GA4 and GA9 were also hydroxylated to their 2β-form, respectively GA34 and GA51. Whereas GA34 was further metabolized to produce GA34-catabolite (low yield), GA51 was not further oxidized. Interestingly, traces of GA8-catabolite, the product of oxidization of GA8 were also detected. GA9 and GA4 are the preferred substrates for this enzyme. GA20 is 2β-hydroxylated more efficiently than GA4 but no GA29-catabolite is detected after incubations with GA20. Overall this enzyme appears to show a preference for GAs with a C19 skeleton.
   enzyme: gibberellin 2-oxidase [Pisum sativum], encoded by GA2ox1; evidence: PMID 16181493, 10417727. Note: The Pisum sativum GA2ox1 gene was expressed in E.coli and shown to encode for a gibberellin (GA) 2-oxidase (PsGA2OX1). Cell lysates of E.coli expressing GA2ox1 could catalyze the 2β-hydroxylation of GA20 and GA1 to GA29 and GA8, respectively. An earlier study also showed that this enzyme further catalyzes the conversion of GA29 and GA8 to GA29-catabolite and GA8-catabolite. Both products are poorly metabolized to the extend that GA8-catabolite was, at most, a minor product. The enzyme was purified and shown to have a Km and Vmax values of 0.024 μM and 4.4 pkat.mg^-1 (GA20).
9. 2 H+ + gibberellin A44 (closed lactone form) + 2-oxoglutarate + dioxygen => gibberellin A98 + succinate + CO2 (EC 1.14.11.13)
   enzyme: gibberellin 2-oxidase [Oryza sativa], encoded by GA2ox1; evidence: PMID 11244129. Note: The Oryza sativa GA2ox1 gene was expressed in E.coli and shown to encode for a gibberellin (GA) 2-oxidase (OsGA2ox1). Cell lysates of E.coli expressing GA2ox1 could catalyze the 2-oxidation of a variety of GAs, including GA44, GA20, GA1, GA9 and GA4; they were converted to GA98, GA29, GA8, GA51 and GA34, respectively. Moreover, transgenic rice plants ectopically expressing GA2ox1 were shown to have elevated levels of GA8 and GA29.
10. gibberellin A53 + 2-oxoglutarate + dioxygen => gibberellin A97 + succinate + CO2 (EC 1.14.11)
   enzyme: gibberellin 2-oxidase [Spinacia oleracea], encoded by GA2ox3; evidence: PMID 15821147. Note: The Spinacia oleracea GA2ox3 gene was expressed in E.coli and shown to encode for a gibberellin (GA) 2-oxidase (SoGA2OX3). Cell lysates of E.coli expressing GA2ox3 could catalyze the 2β-hydroxylation of C20 GAs such as GA12 and GA53. Those two GAs were shown to be hydroxylated respectively into GA110 and GA97. It failed, however, to convert GA19 and GA44.
   enzyme: gibberellin53 2-oxidase [Arabidopsis thaliana], encoded by GA2ox7 (AT1G50960); evidence: PMID 12509528. Note: The Arabidopsis thaliana GA2ox7 gene was expressed in E.coli and shown to encode for a gibberellin (GA) 2-oxidase (AtGA2OX7). Cell lysates of E.coli expressing GA2ox7 could catalyze the 2-oxidation of GAs with a C20 skeleton, such as GA12 and GA53 that were converted to GA110 and GA97, respectively. GAs with a C19 skeleton, such as GA1, GA4, GA9 and GA20, were not metabolized by AtGA2OX7.
   enzyme: gibberellin53 2-oxidase [Arabidopsis thaliana], encoded by GA2ox8 (AT4G21200); evidence: PMID 12509528. Note: The Arabidopsis thaliana GA2ox8 gene was expressed in E.coli and shown to encode for a gibberellin (GA) 2-oxidase (AtGA2OX8). Cell lysates of E.coli expressing GA2ox8 could catalyze the 2-oxidation of GAs with a C20 skeleton, such as GA12 and GA53 that were converted to GA110 and GA97, respectively. GAs with a C19 skeleton, such as GA1, GA4, GA9 and GA20, were not metabolized by AtGA2OX8.
   enzyme: gibberellin 2-oxidase [Spinacia oleracea], encoded by GA2ox1; evidence: PMID 12481092. Note: The Spinacia oleracea GA2ox1 gene was expressed in E.coli and shown to encode for a gibberellin (GA) 2-oxidase (SoGA2OX1). Cell lysates of E.coli expressing GA2ox1 could catalyze the 2β-hydroxylation of C19 GAs such as GA1, GA9 and GA20, but also that of C20 GA53. Those four GAs were shown to be hydroxylated respectively into GA8, GA51, GA29 and GA97. Additionally, GA29 was further metabolized to form a product tentatively identified as GA29-catabolite.
11. gibberellin A12 + 2-oxoglutarate + dioxygen => gibberellin A110 + succinate + CO2 (EC 1.14.11)
   enzyme: gibberellin 2-oxidase [Spinacia oleracea], encoded by GA2ox3; evidence: PMID 15821147. Note: The Spinacia oleracea GA2ox3 gene was expressed in E.coli and shown to encode for a gibberellin (GA) 2-oxidase (SoGA2OX3). Cell lysates of E.coli expressing GA2ox3 could catalyze the 2β-hydroxylation of C20 GAs such as GA12 and GA53. Those two GAs were shown to be hydroxylated respectively into GA110 and GA97. It failed, however, to convert GA19 and GA44.
   enzyme: gibberellin12 2-oxidase [Arabidopsis thaliana], encoded by GA2ox7 (AT1G50960); evidence: PMID 12509528. Note: The Arabidopsis thaliana GA2ox7 gene was expressed in E.coli and shown to encode for a gibberellin (GA) 2-oxidase (AtGA2OX7). Cell lysates of E.coli expressing GA2ox7 could catalyze the 2-oxidation of GAs with a C20 skeleton, such as GA12 and GA53 that were converted to GA110 and GA97, respectively. GAs with a C19 skeleton, such as GA1, GA4, GA9 and GA20, were not metabolized by AtGA2OX7.
   enzyme: gibberellin12 2-oxidase [Arabidopsis thaliana], encoded by GA2ox8 (AT4G21200); evidence: PMID 12509528. Note: The Arabidopsis thaliana GA2ox8 gene was expressed in E.coli and shown to encode for a gibberellin (GA) 2-oxidase (AtGA2OX8). Cell lysates of E.coli expressing GA2ox8 could catalyze the 2-oxidation of GAs with a C20 skeleton, such as GA12 and GA53 that were converted to GA110 and GA97, respectively. GAs with a C19 skeleton, such as GA1, GA4, GA9 and GA20, were not metabolized by AtGA2OX8.

Genes (9): GA2ox1, GA3ox2-1, GA2ox2, GA2ox4, GA3ox1, GA2ox6, GA2ox3, GA2ox7, GA2ox8

Pathway name: gibberellin inactivation I (2β-hydroxylation) (part 2 of 2)
